Structure and function of enzymes involved in the biosynthesis of phenylpropanoids
Structure and function of enzymes involved in the biosynthesis of phenylpropanoids. J.-L. Ferrer, et al. Plant Physiol Biochem. ;46(3):356-370. PMC2860624, F1a

Phenylpropanoid biosynthetic pathways. Enzymes and representative reactions of each major pathway branch are shown. In all panels, capital letters marked with asterisks designate corresponding panels of for structurally characterized pathway enzymes, and color indicates highly represented enzyme classes: cytochrome P450-catalyzed reactions are highlighted in red, short-chain dehydrogenase/reductase (SDR) reactions are green, and O-methyltransferase (OMT) reactions are lavender. (A) The general phenylpropanoid pathway leading from phenylalanine to p-coumaroyl-CoA, the entry point to each major downstream pathways. Additional offshoot product classes are indicated. (B) Monolignol biosynthetic grid leading to polymeric lignin, oligomeric lignans, and monomeric phenylpropenes. Newly discovered ‘third dimension’ shown in blue. Monolignol end products are in shadowed boxes. (C) Structurally characterized lignan reductase reactions. (D) Flavonoid pathway leading to anthocyanin pigments, isoflavonoid ‘phytoestrogens’, polymeric phlobaphenes and condensed tannins, and various antimicrobial phytoalexins. Related biosynthesis of resveratrol is also shown.

Automatic matches of the figure's words to Homo sapiens gene names (unchecked): CGA, CAD, FSHB, TNFRSF17, COMT
